Obi1 (MGI:MGI:1919736)
GO-CAM causal activity model. Organism: Mus musculus.

Annotated activities:
- Obi1 acts causally upstream of or within positive regulation of mRNA splicing, via spliceosome [mutant phenotype: PMID 23636947]